Organism: Homo sapiens
Source: PanglaoDB, organ

Members (139):
1. ACHE, ACTA1, ACTC1, ACTN2, ACTN3, ADAM12, ANGPT2, ANKRD1, ANKRD2, ARHGAP26, ARL4D, ASB5, BARX2, BDKRB1, BMI1, BRAF, CALCR, CAPN1, CAPZA3, CAV1, CAV3, CCL2, CDCP1, CDH1, CDH15, CHODL, CKM, CLOCK, CMKLR1, CXCL1, CXCR4, DES, DLL1, DMD, DOCK1, DOCK5, EDN1, EGFR, ENO3, ERBB2, FGFR4, FHL2, FLNC, FOXK1, GAL, GATA4, GATA5, HEYL, HMOX1, HOXC10
2. IGF2, IL4, IL4R, IQSEC1, IRF2, ISL1, ITGA3, ITGA7, LAMA2, LAMB1, LDB1, LDB3, LIF, MEF2A, MEF2B, MEF2D, MESP1, MET, MMP2, MMP9, MRC1, MSTN, MUSK, MYD88, MYF5, MYF6, MYH1, MYH14, MYH4, MYH7, MYH8, MYL1, MYL11, MYOD1, MYOG, MYOZ1, NBR1, NCAM1, NEB, NFATC2, NGF, NID1, NID2, NOTCH3, NPHS1, NPPA, NPPB, PAX3, PAX7, PDZRN3
3. PEG3, PLD1, POPDC2, PRKCQ, PTGIR, PTK2, PXN, PYGM, Q80TS5, RUNX1, SCRIB, SIX1, SIX4, SOX8, SPRY1, SRXN1, STK40, SULF1, TBX3, TCAP, TCF21, THBS4, TMOD4, TNFRSF12A, TNNC1, TNNC2, TNNI1, TNNI2, TNNT1, TNNT3, TPM2, TRIM32, TRIO, TTN, VAMP2, VCAM1, WASHC1, WIPF1, ZBTB16

Category: Skeletal muscle